CBSS-262719.3.peg.410

Functional roles, each with the reactions it catalyses.

Adenylosuccinate synthetase (EC 6.3.4.4)
  GTP + L-Aspartate + IMP <=> Phosphate + GDP + 2 H+ + Adenylosuccinate (rxn00838)
LSU ribosomal protein L9p
  (nothing) <=> Protein biosynthesis (rxn13782)
Replicative DNA helicase (EC 3.6.1.-) [SA14-24]
  (nothing) <=> DNA replication (rxn13783)

Class: Clustering-based subsystems > Clustering-based subsystems